MNXR151348: RXN0-275.c

Reaction: H(+) (MNXM1) + N-carbamoyl-D-phenylglycine (MNXM731433) = D-5-phenylhydantoin (MNXM732333) + H2O (WATER)
Mass and charge balanced.
EC numbers: 3.5.2; 3.5.2.-

The same reaction in each source database:
- MetaCyc RXN0-275: D-phenylhydantoin + H2O => N-carbamoyl-D-phenylglycine + H+
- Rhea 51664: D-5-phenylhydantoin + H2O = N-carbamoyl-D-phenylglycine + H(+)
- ModelSEED rxn26028 (RXN0-275.c): H2O + 5-phenylhydantoin = H+ + corresponding carbamoyl amino acid
